L-rhamnose metabolism in Escherichia coli (strain K12)

Class: Carbohydrate metabolism

Member: L-rhamnose mutarotase, gene rhaM (b3901), UniProt P32156, EC 5.1.3.32
  alpha-L-rhamnose = beta-L-rhamnose [RHEA:25584] PMID:15060078, PMID:15876375
  Location: Cytoplasm
